RNF41: innate immunity interactions
Curated in InnateDB. Organism: Homo sapiens.

- APP interacts with RNF41 (physical association). protein array, PMID 21832049